MetaCyc pathway: superpathway of fatty acid biosynthesis II (plant)

47 reactions in ModelSEED biochemistry, ordered through shared intermediates.

1. rxn05324 | Dodecanoyl-[acyl-carrier protein]:malonyl-CoA C-acyltransferase(decarboxylating, oxoacyl- and enoyl-reducing) | NAD + Dodecanoyl-ACP <=> NADH + 2 H+ + (2E)-Dodecenoyl-[acp] | EC 1.3.1.9, 2.3.1.86
2. rxn05325 | Octanoyl-[acyl-carrier protein]:malonyl-CoA C-acyltransferase(decarboxylating, oxoacyl- and enoyl-reducing) | NAD + Octanoyl-ACP <=> NADH + H+ + (2E)-Octenoyl-[acp] | EC 1.3.1.9, 2.3.1.86
3. rxn05326 | Hexanoyl-[acyl-carrier protein]:malonyl-CoA C-acyltransferase(decarboxylating, oxoacyl- and enoyl-reducing) | NAD + Hexanoyl-ACP <=> NADH + H+ + (2E)-Hexenoyl-[acp] | EC 1.3.1.9, 2.3.1.86
4. rxn05330 | (3R)-3-Hydroxybutanoyl-[acyl-carrier-protein] hydro-lyase | D-3-Hydroxyhexanoyl-[acp] <=> H2O + (2E)-Hexenoyl-[acp] | EC 2.3.1.85, 2.3.1.86, 4.2.1.58, 4.2.1.59
5. rxn05331 | (3R)-3-Hydroxybutanoyl-[acyl-carrier-protein] hydro-lyase | D-3-Hydroxydodecanoyl-[acp] <=> H2O + (2E)-Dodecenoyl-[acp] | EC 2.3.1.85, 2.3.1.86, 4.2.1.58, 4.2.1.59, 4.2.1.60, 4.2.1.61
6. rxn05335 | (3R)-3-Hydroxypalmitoyl-[acyl-carrier-protein] hydro-lyase | HMA <=> H2O + (2E)-Tetradecenoyl-[acp] | EC 2.3.1.85, 2.3.1.86, 4.2.1.59, 4.2.1.61
7. rxn05337 | (3R)-3-Hydroxyhexanoyl-[acyl-carrier-protein]:NADP+ oxidoreductase | NADP + D-3-Hydroxyhexanoyl-[acp] <=> NADPH + 3-Oxohexanoyl-[acp] | EC 1.1.1.100, 2.3.1.85, 2.3.1.86
8. rxn05338 | (3R)-3-Hydroxydecanoyl-[acyl-carrier-protein]:NADP+ oxidoreductase | NADP + (R)-3-Hydroxydecanoyl-[acyl-carrier protein] <=> NADPH + H+ + 3-oxodecanoyl-acp | EC 1.1.1.100, 2.3.1.85, 2.3.1.86
9. rxn05340 | (3R)-3-Hydroxydodecanoyl-[acyl-carrier-protein]:NADP+ oxidoreductase | NADP + D-3-Hydroxydodecanoyl-[acp] <=> NADPH + 3-oxododecanoyl-acp | EC 1.1.1.100, 2.3.1.85, 2.3.1.86
10. rxn05342 | (3R)-3-Hydroxytetradecanoyl-[acyl-carrier-protein]:NADP+ oxidoreductase | NADP + HMA <=> NADPH + 3-oxotetradecanoyl-acp | EC 1.1.1.100, 2.3.1.85, 2.3.1.86
11. rxn05465 | Malonyl-CoA:[acyl-carrier-protein] S-malonyltransferase | H+ + Malonyl-CoA + ACP <=> CoA + Malonyl-acyl-carrierprotein- | EC 2.3.1.39, 2.3.1.85, 2.3.1.86
12. rxn05343 | Octanoyl-[acyl-carrier protein]:malonyl-[acyl-carrier-protein] C-acyltransferase (decarboxylating) | Octanoyl-ACP + Malonyl-acyl-carrierprotein- <=> CO2 + 3-oxodecanoyl-acp + ACP | EC 2.3.1.179, 2.3.1.180, 2.3.1.41, 2.3.1.85, 2.3.1.86
13. rxn06556 | Dodecanoyl-[acyl-carrier-protein] hydrolase | H2O + Dodecanoyl-ACP <=> H+ + ddca + ACP | EC 3.1.2.14, 3.1.2.21
14. rxn09452 | acyl-coenzyme A ligase | ATP + CoA + ddca <=> PPi + AMP + Lauroyl-CoA | EC 6.2.1.3; dG'0 -3.2 +/- 1.6 kcal/mol (dGPredictor)
15. rxn09456 | R08163 | H2O + Octadecanoyl-ACP <=> ocdca + ACP | EC 3.1.2.14
16. rxn09449 | acyl-coenzyme A ligase | ATP + CoA + ocdca <=> PPi + AMP + strcoa | EC 6.2.1.3; dG'0 -3.2 +/- 1.6 kcal/mol (dGPredictor)
17. rxn18936 | (3R)-3-hydroxyoctanoyl-[acyl-carrier protein] hydro-lyase (oct-2-enoyl-[acyl-carrier protein]-forming) | 3-Hydroxy-octanoyl-ACPs <=> H2O + (2E)-Octenoyl-[acp] | EC 4.2.1.59
18. rxn18937 | (3R)-3-hydroxypalmitoyl-[acyl-carrier-protein] hydro-lyase (hexadec-2-enoyl-[acyl-carrier protein]-forming) | R-3-Hydroxypalmitoyl-ACPs <=> H2O + H+ + (2E)-Hexadecenoyl-[acp] | EC 4.2.1.61
19. rxn08392 | trans hexadecenoyl-[acp] reductase | NADH + H+ + (2E)-Hexadecenoyl-[acp] <=> NAD + Palmitoyl-ACP | EC 1.3.1.9
20. rxn08436 | RXN-9549.c | H2O + Palmitoyl-ACP <=> Palmitate + ACP | EC 3.1.2.14
21. rxn00947 | Palmitate:CoA ligase (AMP-forming) | ATP + CoA + Palmitate <=> PPi + AMP + Palmitoyl-CoA | EC 6.2.1.3; dG'0 -3.2 +/- 1.6 kcal/mol (dGPredictor)
22. rxn19686 | beta-hydroxydecanoyl thioester dehydrase | (R)-3-Hydroxydecanoyl-[acyl-carrier protein] <=> H2O + Trans-D2-decenoyl-ACPs | EC 4.2.1.60
23. rxn25641 | 3-oxo-octanoyl-[acyl-carrier protein] reductase | NADP + 3-Hydroxy-octanoyl-ACPs <=> NADPH + H+ + 3-oxooctanoyl-acp | EC 1.1.1.100
24. rxn25649 | 3-oxo-palmitoyl-[acyl-carrier protein] reductase | NADP + R-3-Hydroxypalmitoyl-ACPs <=> NADPH + H+ + 3-oxohexadecanoyl-acp | EC 1.1.1.100
25. rxn25718 | 3-oxo-stearoyl-[acyl-carrier protein] reductase | NADP + R-3-hydroxystearoyl-ACPs <=> NADPH + H+ + 3-Oxostearoyl-[acp] | EC 1.1.1.100
26. rxn25719 | 3-hydroxystearoyl-[acyl-carrier protein] dehydratase | R-3-hydroxystearoyl-ACPs <=> H2O + (2E)-Octadecenoyl-[acp] | EC 4.2.1.59
27. rxn07579 | R07765 | NADH + (2E)-Octadecenoyl-[acp] <=> NAD + Stearoyl-[acyl-carrier protein] | EC 1.3.1.-, 1.3.1.9
28. rxn11700 | rxn11700 | H2O + Stearoyl-[acyl-carrier protein] <=> ocdca + ACP | EC 3.1.2.14
29. rxn25747 | trans-delta2-decenoyl-[acp]-reductase | NAD + Decanoyl-ACP <=> NADH + H+ + Trans-D2-decenoyl-ACPs | EC 1.3.1.9
30. rxn25750 | trans tetradec-2-enoyl-[acp] reductase | NAD + Myristoyl-ACPs <=> NADH + 2 H+ + (2E)-Tetradecenoyl-[acp] | EC 1.3.1.9
31. rxn26091 | RXN0-5055.c | Acetyl-CoA + Carboxybiotin-BCCP <=> Malonyl-CoA + BCCP-dimers | EC 6.4.1.2
32. rxn46596 | unnamed reaction | Malonyl-CoA + ACP <=> CoA | EC 2.3.1.39
33. rxn46671 | unnamed reaction | Acetyl-CoA + carboxybiotin-L-lysine-in-BCCP-dimers <=> Malonyl-CoA + biotin-L-lysine-in-BCCP-dimers | EC 2.1.3.15
34. rxn05345 | dodecanoyl-[acyl-carrier-protein]:malonyl-[acyl-carrier-protein] C-acyltransferase (decarboxylating) | Dodecanoyl-ACP + Malonyl-acyl-carrierprotein- <=> CO2 + 3-oxotetradecanoyl-acp + ACP | EC 2.3.1.179, 2.3.1.180, 2.3.1.41, 2.3.1.85, 2.3.1.86
35. rxn05346 | butyryl-[acyl-carrier protein]:malonyl-[acyl-carrier-protein] C-acyltransferase (decarboxylating) | Butyryl-ACP + Malonyl-acyl-carrierprotein- <=> CO2 + 3-Oxohexanoyl-[acp] + ACP | EC 2.3.1.179, 2.3.1.180, 2.3.1.41, 2.3.1.85, 2.3.1.86
36. rxn05348 | Decanoyl-[acyl-carrier protein]:malonyl-[acyl-carrier-protein] C-acyltransferase (decarboxylating) | Decanoyl-ACP + Malonyl-acyl-carrierprotein- <=> CO2 + 3-oxododecanoyl-acp + ACP | EC 2.3.1.179, 2.3.1.180, 2.3.1.41, 2.3.1.85, 2.3.1.86
37. rxn05350 | hexanoyl-[acyl-carrier protein]:malonyl-[acyl-carrier-protein] C-acyltransferase (decarboxylating) | H+ + Hexanoyl-ACP + Malonyl-acyl-carrierprotein- <=> CO2 + 3-oxooctanoyl-acp + ACP | EC 2.3.1.179, 2.3.1.180, 2.3.1.41, 2.3.1.85, 2.3.1.86
38. rxn08766 | FabH | Acetyl-CoA + Malonyl-acyl-carrierprotein- <=> CoA + CO2 + Acetoacetyl-ACP | EC 2.3.1.180
39. rxn25637 | acetoacetyl-[acyl-carrier protein] reductase | NADPH + H+ + Acetoacetyl-ACP <=> NADP + Beta-3-hydroxybutyryl-ACPs | EC 1.1.1.100
40. rxn18935 | beta-hydroxybutyryl acyl carrier protein dehydrase | Beta-3-hydroxybutyryl-ACPs <=> H2O + Crotonyl-ACPs | EC 4.2.1.58
41. rxn25743 | crotonyl-[acp] reductase | NADH + H+ + Crotonyl-ACPs <=> NAD + Butyryl-ACP | EC 1.3.1.9
42. rxn12282 | RXN-9644.c | ATP + CoA + Oleate <=> PPi + AMP + cis-octadec-9-enoyl-coa | EC 6.2.1.3; dG'0 -3.2 +/- 1.6 kcal/mol (dGPredictor)
43. rxn17803 | oleoyl-[acyl-carrier-protein] hydrolase | H2O + H+ + Oleoyl-ACPs <=> Oleate + ACP | EC 3.1.2.14
44. rxn24508 | RXN-7903.c | O2 + H+ + Stearoyl-[acyl-carrier protein] + Reduced-ferredoxins <=> 2 H2O + Oleoyl-ACPs + Oxidized-ferredoxins | EC 1.14.19.2
45. rxn25647 | 3-oxo-palmitoyl-[acyl-carrier protein] synthase | Malonyl-acyl-carrierprotein- + Myristoyl-ACPs <=> CO2 + 3-oxohexadecanoyl-acp + ACP | EC 2.3.1.41
46. rxn25716 | 3-oxo-stearoyl-[acyl-carrier protein] synthase | 2 H+ + Malonyl-CoA + Palmitoyl-ACP <=> CoA + CO2 + 3-Oxostearoyl-[acp] | EC 2.3.1.41
47. rxn40707 | unnamed reaction | O2 + H+ + Stearoyl-[acyl-carrier protein] + 2 Reduced-ferredoxins <=> 2 H2O + Oleoyl-ACPs + 2 Oxidized-ferredoxins | EC 1.14.19.2

Classes: Fatty Acid Biosynthesis; Fatty Acid and Lipid Biosynthesis

Contains: fatty acid biosynthesis initiation I; oleate biosynthesis I (plants); palmitate biosynthesis II (bacteria and plants); stearate biosynthesis II (bacteria and plants)